EC 6.3.1.2, glutamate---ammonia ligase (SABIO-RK enzyme)
Other names: L-glutamate:ammonia ligase (ADP-forming); glutamine synthetase; glutamylhydroxamic synthetase; L-glutamine synthetase
Class: Ligases > Forming carbon-nitrogen bonds > Acid-D-ammonia (or amine) ligases (amide synthases)

Reactions measured:
- ATP + L-Glutamate + NH3 <-> ADP + Phosphate + L-Glutamine
- ATP + L-Glutamate + Methylamine <-> ADP + Phosphate + N5-Methyl-L-glutamine
- ATP + L-Glutamate + Ethylamine <-> ADP + Phosphate + N5-Ethyl-L-glutamine
- ATP + NH3 + Undecaprenyl-diphospho-N-acetylmuramoyl-(N-acetylglucosamine)-L-alanyl-D-glutamyl-L-lysyl-D-alanyl-D-alanine <-> ADP + Phosphate + Undecaprenyl-diphospho-N-acetylmuramoyl-(N-acetylglucosamine)-L-alanyl-D-glutaminyl-L-lysyl-D-alanyl-D-alanine
- ATP + NH3 + Undecaprenyl-diphospho-N-acetylmuramoyl-(N-acetylglucosamine)-L-alanyl-gamma-D-glutamyl-L-lysyl-D-alanyl-D-alanine <-> ADP + Phosphate + Undecaprenyl-diphospho-N-acetylmuramoyl-(N-acetylglucosamine)-L-alanyl-D-isoglutaminyl-L-lysyl-D-alanyl-D-alanine
- ATP + NH3 + Undecaprenyl-diphospho-N-acetylmuramoyl-(N-acetylglucosamine)-L-alanyl-D-glutamyl-meso-2,6-diaminopimeloyl-D-alanyl-D-alanine <-> ADP + Phosphate + Undecaprenyl-diphospho-N-acetylmuramoyl-(N-acetylglucosamine)-L-alanyl-D-glutaminyl-meso-2,6-diaminopimeloyl-D-alanyl-D-alanine
- L-Glutamine + Hydroxylamine <-> NH3 + L-gamma-Glutamyl hydroxamate
- ATP + L-Glutamate + Hydroxylamine <-> ADP + Phosphate + L-gamma-Glutamyl hydroxamate